Reaction: H2O + 3-Ketolactose <-> beta-D-Glucose + 3-Keto-beta-D-galactose (SABIO-RK)
Pathways: Galactose metabolism
KEGG Reaction: R04783